Dynein
Organism: Homo sapiens
Source: UniProt keyword, keyword

Members (34):
- DCTN1, DCTN2, DNAH1, DNAH10, DNAH11, DNAH12, DNAH14, DNAH17, DNAH2, DNAH3, DNAH5, DNAH6, DNAH7, DNAH8, DNAH9, DNAI1, DNAI2, DNAL1, DNAL4, DNALI1, DYNC1H1, DYNC1I1, DYNC1I2, DYNC1LI1, DYNC1LI2, DYNC2H1, DYNC2LI1, DYNLL1, DYNLL2, DYNLRB1, DYNLRB2, DYNLT1, DYNLT2, DYNLT3